iEcE24377_1341: tRNA Charging
Organism: Escherichia coli O139:H28 str. E24377A
22 reactions and 23 genes.

reaction | equation | compartment | EC | gene rule | PMID
ASPTRS: Aspartyl-tRNA synthetase | L-Aspartate + ATP + TRNA(Asp) => AMP + L-Aspartyl-tRNA(Asp) + Diphosphate | cytosol | 6.1.1.12, 6.1.1.23 | aspS | -
ALATRS: Alanyl-tRNA synthetase | L-Alanine + ATP + TRNA(Ala) => L-Alanyl-tRNA(Ala) + AMP + Diphosphate | cytosol | 6.1.1.7 | EcE24377A_2980 | -
ARGTRS: Arginyl-tRNA synthetase | L-Arginine + ATP + TRNA(Arg) => AMP + L-Arginyl-tRNA(Arg) + Diphosphate | cytosol | 6.1.1.19 | argS | -
ASNTRS: Asparaginyl-tRNA synthetase | L-Asparagine + ATP + TRNA Asn => AMP + L-Asparaginyl-tRNA(Asn) + Diphosphate | cytosol | 6.1.1.22 | asnS | -
CYSTRS: Cysteinyl-tRNA synthetase | ATP + L-Cysteine + TRNA(Cys) => AMP + L-Cysteinyl-tRNA(Cys) + Diphosphate | cytosol | 6.1.1.16, 6.1.1.15 | cysS | -
GLNTRS: Glutaminyl-tRNA synthetase | ATP + L-Glutamine + TRNA(Gln) => AMP + L-Glutaminyl-tRNA(Gln) + Diphosphate | cytosol | 6.1.1.18 | glnS | -
GLYTRS: Glycyl-tRNA synthetase | ATP + Glycine + TRNA(Gly) => AMP + Glycyl-tRNA(Gly) + Diphosphate | cytosol | 6.1.1.14 | glyS and glyQ | -
HISTRS: Histidyl-tRNA synthetase | ATP + L-Histidine + TRNA(His) => AMP + L-Histidyl-tRNA(His) + Diphosphate | cytosol | 6.1.1.21 | hisS | -
LEUTRS: Leucyl-tRNA synthetase | ATP + L-Leucine + TRNA(Leu) => AMP + L-Leucyl-tRNA(Leu) + Diphosphate | cytosol | 6.1.1.4 | leuS | -
LYSTRS: Lysyl-tRNA synthetase | ATP + L-Lysine + TRNA(Lys) => AMP + L-Lysine-tRNA (Lys) + Diphosphate | cytosol | 6.1.1.6 | lysS1 | -
METTRS: Methionyl-tRNA synthetase | ATP + L-Methionine + TRNA(Met) => AMP + L-Methionyl-tRNA (Met) + Diphosphate | cytosol | 6.1.1.10 | metG | -
FMETTRS: Methionyl-tRNA formyltransferase | 10-Formyltetrahydrofolate + L-Methionyl-tRNA (Met) => N-Formylmethionyl-tRNA + H+ + 5,6,7,8-Tetrahydrofolate | cytosol | 2.1.2.9 | fmt | -
ILETRS: Isoleucyl-tRNA synthetase | ATP + L-Isoleucine + TRNA(Ile) => AMP + L-Isoleucyl-tRNA(Ile) + Diphosphate | cytosol | 6.1.1.5 | ileS | -
PHETRS: Phenylalanyl-tRNA synthetase | ATP + L-Phenylalanine + TRNA(Phe) => AMP + L-Phenylalanyl-tRNA(Phe) + Diphosphate | cytosol | 6.1.1.20 | pheT and pheS | -
PROTRS: Prolyl-tRNA synthetase | ATP + L-Proline + TRNA(Pro) => AMP + Diphosphate + L-Prolyl-tRNA(Pro) | cytosol | 6.1.1.15 | proS | -
SERTRS: Seryl-tRNA synthetase | ATP + L-Serine + TRNA(Ser) => AMP + Diphosphate + L-Seryl-tRNA(Ser) | cytosol | 6.1.1.11 | serS | -
SERTRS2: Seryl-tRNA synthetase (selenocystein) | ATP + L-Serine + TRNA(SeCys) => AMP + Diphosphate + L-Seryl-tRNA(Sec) | cytosol | 6.1.1.11 | serS | -
SELCYSS: Selenocysteine synthase | Selenophosphate + L-Seryl-tRNA(Sec) => H+ + Phosphate + L-Selenocysteinyl-tRNA(Sec) | cytosol | 2.9.1.1 | selA | -
TRPTRS: Tryptophanyl-tRNA synthetase | ATP + TRNA(Trp) + L-Tryptophan => AMP + Diphosphate + L-Tryptophanyl-tRNA(Trp) | cytosol | 6.1.1.2 | trpS | -
THRTRS: Threonyl-tRNA synthetase | ATP + L-Threonine + TRNA(Thr) => AMP + Diphosphate + L-Threonyl-tRNA(Thr) | cytosol | 6.1.1.3 | thrS | -
TYRTRS: Tyrosyl-tRNA synthetase | ATP + TRNA(Tyr) + L-Tyrosine => AMP + Diphosphate + L-Tyrosyl-tRNA(Tyr) | cytosol | 6.1.1.1 | tyrS | -
VALTRS: Valyl-tRNA synthetase | ATP + TRNA(Val) + L-Valine => AMP + Diphosphate + L-Valyl-tRNA(Val) | cytosol | 6.1.1.9 | valS | -

Genes: aspS, EcE24377A_2980, argS, asnS, cysS, fmt, glnS, glyS, glyQ, hisS, leuS, lysS1, metG, ileS, pheT, pheS, proS, selA, serS, trpS, thrS, tyrS, valS